Npm1: innate immunity interactions
Curated in InnateDB. Organism: Mus musculus.

- Eed interacts with Npm1 (physical association). coimmunoprecipitation, stem cell, embryo, PMID 24457600; affinity chromatography technology, PMID 24457600